Organism: Homo sapiens
Assembly: Heterodimer

Components:
1. CDK5 (Cyclin-dependent kinase 5, UniProt Q00535), 1 copy
2. CDK5R1 (Cyclin-dependent kinase 5 activator 1, UniProt Q15078), 1 copy

EC: 2.7.11.1
Rhea reactions: RHEA:17989, RHEA:46608
Reactome: R-HSA-421098, R-HSA-421107
PDB structures: 3o0g, 1unh, 1ung, 1unl, 1h4l
ChEMBL targets: CHEMBL1907600
Evidence: physical interaction evidence used in manual assertion (ECO:0000353); intact:EBI-1041602
References: PMID 18507738

Complex: Cyclin-dependent protein kinase 5 holoenzyme complex, p35 variant
Complex Portal accession: CPX-2201
Also called: CDK5-p35 complex; cyclin-dependent kinase 5 complex; Cyclin-dependent kinase 5/CDK5 activator 1; CDK5-CD5R1 complex

A proline-directed serine/threonine kinase complex that functions in neuronal activities unrelated to cell-cycle progression, including neuronal migration during the development of the central nervous system, dendritic spine morphogenesis, cortical lamination, fasciculation of axon fibres, synaptic activity, neuronal survival, and neuronal cell death in post-mitotic neurons. Phosphorylates cytoskeletal proteins. Participates in the regulation of the circadian clock by modulating the function of CLOCK protein (O15516). Unlike most CDKs, CDK5 is directly activated by the specific activators CDK5R1 (Q15078) and CDK5R2 (Q13319). Although cyclin I (Q14094) appears to be involved in the activation of CDK5 in the anti-apoptotic pathway (PMID:19729834) direct binding assays have yet to be published. Predominantly cytoplasmic, in association with plasma membrane. The proteolytic variant p25-CDK5 (CPX-3142) is nuclear.

Properties: Myristoylation on Gly2 regulates the membrane association of p35 and the N-terminal lysine cluster controls its trafficking to the plasma membrane. When p35 is not myristoylated, the Lys clusters appeared to function as nuclear localization signal (NLS).

Gene Ontology: protein kinase 5 complex (GO:0016533); cyclin-dependent protein serine/threonine kinase activity (GO:0004693); cyclin-dependent protein kinase holoenzyme complex (GO:0000307)